MNXR175124: xenobiotic-transporting ATPase

Reaction: H(+) (MNXM1) [side 1] + ADP (MNXM40333) [side 1] + Gentamicin A (MNXM727139) [side 2] + phosphate (MNXM9) [side 1] = ATP (MNXM3) [side 1] + Gentamicin A (MNXM727139) [side 1] + H2O (WATER) [side 1]
Mass and charge balanced. Transport between compartments.
Compounds:
- H(+) (MNXM1; mnx:PROTON), H, charge 1, SMILES [H+]
- ADP (MNXM40333; chebi:456216), C10H12N5O10P2, charge -3, SMILES NC1=NC=NC2=C1N=CN2[C@@H]1O[C@H](COP(=O)([O-])OP(=O)([O-])[O-])[C@@H](O)[C@H]1O
- Gentamicin A (MNXM727139; keggC:C01917), C18H36N4O10, charge 0, SMILES CN[C@@H]1[C@@H](O)[C@@H](O[C@@H]2[C@@H](O)[C@H](O[C@H]3O[C@H](CO)[C@@H](O)[C@H](O)[C@H]3N)[C@@H](N)C[C@H]2N)OC[C@H]1O
- phosphate (MNXM9; chebi:43474), HO4P, charge -2, SMILES [H]OP(=O)([O-])[O-]
- ATP (MNXM3; chebi:30616), C10H12N5O13P3, charge -4, SMILES NC1=NC=NC2=C1N=CN2[C@@H]1O[C@H](COP(=O)([O-])OP(=O)([O-])OP(=O)([O-])[O-])[C@@H](O)[C@H]1O
- H2O (WATER; mnx:WATER), H2O, charge 0, SMILES [H]O[H]
EC numbers: 3.6.3.44 (Transferred entry: 7.6.2.2)

The same reaction in each source database:
- ModelSEED rxn18822 (xenobiotic-transporting ATPase; 3.6.3.44-RXN.ce.metaexp.CPD-14206_CPD-14206; ATP phosphohydrolase (steroid-exporting); ATP phosphohydrolase (xenobiotic-exporting); MDR protein; P-glycoprotein; PDR protein; multidrug-resistance protein; pleiotropic-drug-resistance protein; steroid-transporting ATPase): H2O [inside] + ATP [inside] + Gentamicin A [inside] = ADP [inside] + Phosphate [inside] + H+ [inside] + Gentamicin A [outside]
